EC 2.7.1.222: 4-hydroxytryptamine kinase

Reaction catalysed:
- 4-hydroxytryptamine + ATP = norbaeocystin + ADP + H(+)
Comments:
- Also acts on 4-hydroxy-L-tryptophan in vitro.
- Isolated from the fungus Psilocybe cubensis.
- Involved in the biosynthesis of the psychoactive compound psilocybin.
Class: Transferases (EC 2.-.-.-) > Transferring phosphorus-containing groups (EC 2.7.-.-) > Phosphotransferases with an alcohol group as acceptor (EC 2.7.1.-)
Rhea reactions: 4-hydroxytryptamine + ATP = norbaeocystin + ADP + H(+) (RHEA:55564); psilocin + ATP = psilocybin + ADP + H(+) (RHEA:73911)
Cofactors recorded on its proteins: Mg(2+) (2)
Pathways recorded on its proteins:
- Secondary metabolite biosynthesis (2)

Swiss-Prot proteins (2 in 2 organisms):
- Psilocybe cubensis (Psychedelic mushroom) (Stropharia cubensis): psiK (P0DPA8)
- Psilocybe cyanescens: psiK (A0A286LEZ6)
